Organism: Pseudomonas aeruginosa PAO1
Location: Cytoplasmic Membrane
General function: phosphorylation, signal transduction
Specific function: transferase activity, transferring phosphorus-containing groups, signal transducer activity, phosphorelay sensor kinase activity

Gene Ontology:
Component: integral component of membrane; membrane
Function: transferase activity, transferring phosphorus-containing groups; signal transducer activity; phosphorelay sensor kinase activity
Process: phosphorylation; signal transduction

Protein: probable two-component sensor (PA1158)